# Lysine--tRNA ligase (KARS, UniProt Q15046)

Organism: Homo sapiens
EC: 6.1.1.6
Copies in the complex: 2

## Reactions catalysed
Adenosine triphosphate + L-Lysine + tRNA(Lys) => Adenosine monophosphate + Pyrophosphate + L-Lysyl-tRNA(Lys)

## Function
Catalyzes the specific attachment of an amino acid to its cognate tRNA in a 2 step reaction: the amino acid (AA) is first activated by ATP to form AA-AMP and then transferred to the acceptor end of the tRNA. When secreted, acts as a signaling molecule that induces immune response through the activation of monocyte/macrophages. Catalyzes the synthesis of diadenosine oligophosphate (Ap4A), a signaling molecule involved in the activation of MITF transcriptional activity. Interacts with HIV-1 virus GAG protein, facilitating the selective packaging of tRNA(3)(Lys), the primer for reverse transcription initiation.